esculetin biosynthesis (MetaCyc pathway; reactions matched in BKMS-react)

-  (EC 1.14.11); feruloyl-CoA 6-hydroxylase (EC 1.14.11.61) [Arabidopsis thaliana F6'H1, F6'H2]: caffeoyl-CoA + 2-oxoglutarate + O2 = 6'-hydroxycaffeoyl-CoA + succinate + CO2
   note: natural substrates
   ids: MetaCyc RXN-16762; BRENDA BS447257
- no enzyme assigned: 2,4,6-trihydroxycinnamoyl-CoA = esculetin + coenzyme A
   note: This conversion involves a trans-cis isomerization followed by a subsequent lactonization to close the side chain. Exact mechanism is unknown. No enzyme has been identified.; natural substrates
   ids: MetaCyc RXN-16763
Gene names in square brackets are Swiss-Prot proteins with that EC number.